Glycerol degradation via glycerol kinase pathway in Thermotoga maritima (strain ATCC 43589 / DSM 3109 / JCM 10099 / NBRC 100826 / MSB8)

Class: Polyol metabolism

Sub-pathway: sn-glycerol 3-phosphate from glycerol
Step 1 of 1: Glycerol kinase 1, gene glpK1 (TM_0952), UniProt Q9X049, EC 2.7.1.30
  glycerol + ATP = sn-glycerol 3-phosphate + ADP + H(+) [RHEA:21644]
  Regulation: Inhibited by fructose 1,6-bisphosphate (FBP).
  Function: Key enzyme in the regulation of glycerol uptake and metabolism. Catalyzes the phosphorylation of glycerol to yield sn-glycerol 3-phosphate.
  Evidence for the pathway: by sequence model
Step 1 of 1: Glycerol kinase 2, gene glpK2 (TM_1430), UniProt Q9X1E4, EC 2.7.1.30
  glycerol + ATP = sn-glycerol 3-phosphate + ADP + H(+) [RHEA:21644]
  Regulation: Inhibited by fructose 1,6-bisphosphate (FBP).
  Evidence for the pathway: by sequence model
